Pathway figure: Activation of DNA damage-induced checkpoint signaling pathway in ATM-deficient cells and mechanism of ATR inhibitor and ATM defect-induced synthesis and lethality (by Figdraw)
Paper: Unleashing the Power of Synthetic Lethality: Augmenting Treatment Efficacy through Synergistic Integration with Chemotherapy Drugs. Yajing Du, et al. Pharmaceutics. 2023 Oct;15(10). PMC10610204, F4
Text mining of the figure suggests these Homo sapiens genes: ATM, ATRIP, ATR, CDC25A, CDC25C

Caption: Activation of DNA damage-induced checkpoint signaling pathway in ATM-deficient cells and mechanism of ATR inhibitor and ATM defect-induced synthesis and lethality (by Figdraw). (A) DNA double-strand breaks or DNA single-strand breaks activate the ATM/CHK2 and ATR/CHK1 signaling pathways, respectively, and CHK2 and CHK1 phosphorylate CDC25 to eliminate CDK activation, thereby preventing the progression of the cell cycle in the S phase or G2/M phase. (B) With ATR inhibitors, ATM-deficient cells die due to cell cycle checkpoint inactivation. Yellow lightning indicates cell cycle arrest. The red arrow indicates that this pathway is activated. The grey arrow indicates that the pathway is inactivated.
